# LAMA4
Organism: Homo sapiens
Protein name: Laminin subunit alpha-4

Receptors in cell-cell communication lists:
1. ITGA3 (Integrin alpha-3): listed by CellTalkDB, ConnectomeDB2025, EMBRACE (via LIANA), LRdb, NicheNet v2, OmniPath ligrecextra, Ramilowski 2015, iTALK; putative; stimulation; PMID 32196115, 12454288
2. ITGA6 (Integrin alpha-6): listed by CellTalkDB, ConnectomeDB2025, EMBRACE (via LIANA), LRdb, NicheNet v2, OmniPath ligrecextra, Ramilowski 2015, iTALK; putative; stimulation; PMID 32196115, 10585296, 12454288
3. ITGAV (Integrin alpha-V): listed by CellTalkDB, ConnectomeDB2025, EMBRACE (via LIANA), LRdb, NicheNet v2, OmniPath ligrecextra, Ramilowski 2015, iTALK; putative; stimulation; PMID 32196115, 12454288
4. ITGB1 (Integrin beta-1): listed by CellTalkDB, ConnectomeDB2025, EMBRACE (via LIANA), LRdb, NicheNet v2, OmniPath ligrecextra, Ramilowski 2015, iTALK; putative; stimulation; PMID 32196115, 10585296, 12454288
5. DAG1 (Dystroglycan 1): listed by CellChatDB (via LIANA), CellChatDB v2, ConnectomeDB2025, LIANA consensus, OmniPath ligrecextra; LAMININ signalling; ecm-receptor; KEGG: hsa04512; inferred from the human pair; PMID 10934193, 16709410
6. ITGA9+ITGB1: listed by CellChatDB (via LIANA), CellChatDB v2, Cellinker (via LIANA), LIANA consensus, OmniPath ligrecextra; LAMININ signalling; ecm-receptor; KEGG: hsa04512; PMID 31677479
7. CD44 (CD44 antigen): listed by CellChatDB (via LIANA), CellChatDB v2, LIANA consensus, OmniPath ligrecextra; LAMININ signalling; ecm-receptor; KEGG: hsa04512; stimulation
8. ITGA2+ITGB1: listed by CellChatDB (via LIANA), CellChatDB v2, LIANA consensus, OmniPath ligrecextra; LAMININ signalling; ecm-receptor; KEGG: hsa04512
9. ITGA3+ITGB1: listed by CellChatDB (via LIANA), CellChatDB v2, LIANA consensus, OmniPath ligrecextra; LAMININ signalling; ecm-receptor; KEGG: hsa04512
10. ITGA6+ITGB1: listed by CellChatDB (via LIANA), CellChatDB v2, LIANA consensus, OmniPath ligrecextra; LAMININ signalling; ecm-receptor; KEGG: hsa04512
11. ITGA6+ITGB4: listed by CellChatDB (via LIANA), CellChatDB v2, LIANA consensus, OmniPath ligrecextra; LAMININ signalling; ecm-receptor; KEGG: hsa04512
12. ITGA7+ITGB1: listed by CellChatDB (via LIANA), CellChatDB v2, LIANA consensus, OmniPath ligrecextra; LAMININ signalling; ecm-receptor; KEGG: hsa04512
13. ITGAV+ITGB8: listed by CellChatDB (via LIANA), CellChatDB v2, LIANA consensus, OmniPath ligrecextra; LAMININ signalling; ecm-receptor; KEGG: hsa04512
14. SV2A (Synaptic vesicle glycoprotein 2A): listed by CellChatDB (via LIANA), CellChatDB v2, OmniPath ligrecextra; LAMININ signalling; ecm-receptor; KEGG: hsa04512; stimulation
15. SV2B (Synaptic vesicle glycoprotein 2B): listed by CellChatDB (via LIANA), CellChatDB v2, OmniPath ligrecextra; LAMININ signalling; ecm-receptor; KEGG: hsa04512; stimulation
16. SV2C (Synaptic vesicle glycoprotein 2C): listed by CellChatDB (via LIANA), CellChatDB v2, OmniPath ligrecextra; LAMININ signalling; ecm-receptor; KEGG: hsa04512; stimulation
17. ITGA1+ITGB1: listed by CellChatDB (via LIANA), CellChatDB v2; LAMININ signalling; ecm-receptor; KEGG: hsa04512
18. ITGA9 (Integrin alpha-9): listed by NicheNet v2
19. ITGB3 (Integrin beta-3): listed by ConnectomeDB2025; PMID 12454288